Torres2019 - Contextualized P. pastoris GSMM under glucose growth and various oxygenation levels (BioModels MODEL1910040001): Phospholipid Metabolism
Organism: Komagataella pastoris
60 reactions and 47 genes.

1. phospholipase B (phosphatidylcholine), yeast-specific (extracellular) (pla2_2e), EC 3.1.1.4
   H2O + Phosphatidylcholine, yeast-specific => H+ + Average fatty acid + 1-Acyl-sn-glycerol-3-phosphocholine, yeast-specific  (extracellular space)
   Genes: COBRAProtein104 [PAS_chr4_0153] or COBRAProtein103 [PAS_chr2-1_0466]

2. phospholipase B (1-Acyl-sn-glycerol-3-phosphocholine), yeast-specific (extracellular) (plbpc_ppe2)
   H2O + 1-Acyl-sn-glycerol-3-phosphocholine, yeast-specific => H+ + Average fatty acid + sn-glycero-3-Phosphocholine  (extracellular space)
   Genes: COBRAProtein104 [PAS_chr4_0153] or COBRAProtein108 [PAS_chr1-1_0009]

3. inositol-1,3,4,5-triphosphate 6-kinase, nucleus (MI1345PKn)
   ATP + 1D-myo-Inositol 1,3,4,5-tetrakisphosphate => ADP + H+ + 1D-myo-Inositol 1,3,4,5,6-pentakisphosphate  (nucleus)
   Genes: COBRAProtein228 [PAS_chr1-4_0293]

4. CDP-Diacylglycerol synthetase, yeast-specific, mitochondrial (DASYNm_PP), EC 2.7.7.41
   H+ + CTP + Phosphatidate, yeast-specific => Diphosphate + CDP-diacylglycerol  (mitochondria)
   Genes: COBRAProtein278 [PAS_chr2-2_0044]

5. phosphatidylserine synthase, yeast-specific, mitochondrial (PSERSm_PP)
   L-Serine + CDP-diacylglycerol => H+ + CMP + phosphatidylserine, yeast-specific  (mitochondria)
   Genes: COBRAProtein279 [PAS_chr1-1_0420]

6. phosphatidylserine decarboxylase, yeast-specific, mitochondrial (PSERDm_PP), EC 4.1.1.65
   H+ + phosphatidylserine, yeast-specific => CO2 + phosphatidylethanolamine, yeast-specific  (mitochondria)
   Genes: COBRAProtein997 [PAS_chr1-4_0019]

7. CDP-diacylglycerol--serine O-phosphatidyltransferae, yeast-specific, mitochondrial (CDPDGPm_PP), EC 2.7.8.5
   Glycerol 3-phosphate + CDP-diacylglycerol => H+ + CMP + Phosphatidylglycerophosphate, yeast-specific  (mitochondria)
   Genes: COBRAProtein626 [PAS_chr1-3_0238]

8. phosphatidylglycerol phosphate phosphatase A, yeast-specific, mitochondrial (PGPPAm_PP), EC 3.1.3.27
   H2O + Phosphatidylglycerophosphate, yeast-specific => Phosphate + Phosphatidylglycerol, yeast-specific  (mitochondria)

9. cardiolipin synthase, yeast-specific, mitochondrial (CLPNSm_PP), EC 2.7.8.-
   CDP-diacylglycerol + Phosphatidylglycerol, yeast-specific => H+ + CMP + Cardiolipin, yeast-specific  (mitochondria)
   Genes: COBRAProtein729 [PAS_chr3_0570]

10. cardiolipin acylhydrolase (CLPNAH), EC 3.1.1.-
   H2O + Cardiolipin, yeast-specific => H+ + Monolysocardiolipin + Average fatty acid  (mitochondria)
   Genes: COBRAProtein562 [PAS_chr2-1_0786] or COBRAProtein561 [PAS_chr2-1_0242]

11. monolysocardiolipin acyltransferase (MLCLPNAT), EC 2.3.1.-
   Average acyl-CoA + Monolysocardiolipin => CoA + Cardiolipin, yeast-specific  (mitochondria)
   Genes: COBRAProtein560 [PAS_chr3_0845]

12. phospholipase B (phosphatidylinositol), yeast-specific (extracellular) (PLBP1I_PPe)
   2 H2O + phosphatidyl-1D-myo-inositol, yeast-specific => 2 H+ + 2 Average fatty acid + sn-Glycero-3-phospho-1-inositol  (extracellular space)
   Genes: COBRAProtein104 [PAS_chr4_0153]

13. alkaline phosphatase (ALKP), EC 3.1.3.1
   H2O + Dihydroxyacetone phosphate => Phosphate + Dihydroxyacetone  (cytosol)
   Genes: COBRAProtein341 [PAS_chr2-2_0034]

14. alkaline phosphatase (ALKPv), EC 3.1.3.1
   H2O + Dihydroxyacetone phosphate => Phosphate + Dihydroxyacetone  (vacuole)
   Genes: COBRAProtein342 [PAS_chr2-2_0084]

15. phosphatidylserine decarboxylase, yeast-specific, vacuolar (PSERDv_PP), EC 4.1.1.65
   H+ + phosphatidylserine, yeast-specific => CO2 + phosphatidylethanolamine, yeast-specific  (vacuole)
   Genes: COBRAProtein625 [PAS_chr3_1127]

16. diacylglycerol pyrophosphate phosphatase, yeast-specific (DAGPYPer_PP), EC 3.1.3.4
   H2O + Phosphatidate, yeast-specific => Phosphate + 1,2-Diacylglycerol, yeast-specific  (endoplasmic Reticulum)
   Genes: COBRAProtein742 [PAS_chr3_0072] or COBRAProtein741 [PAS_chr3_0512]

17. glycerol 3-phosphate acyltransferase (glycerone phosphate), yeast-specific (GAT2_PP), EC 2.3.1.42
   Dihydroxyacetone phosphate + Average acyl-CoA => CoA + 1-Acyl-glycerone 3-phosphate, yeast-specific  (cytosol)
   Genes: COBRAProtein781 [PAS_chr1-3_0081] or COBRAProtein782 [PAS_chr3_0073]

18. acyldihydroxyacetonephosphate reductase, yeast-specific (ADHAPR_PP), EC 1.1.1.101
   H+ + NADPH + 1-Acyl-glycerone 3-phosphate, yeast-specific => NADP + 1-Acyl-sn-glycerol 3-phosphate  (cytosol)
   Genes: COBRAProtein1000 [PAS_chr2-2_0063]

19. 1-acyl-sn-glycero-3-phosphoglycerol O-acyltransferase (AGPGS)
   Glycerol 3-phosphate + 1-Acyl-sn-glycerol 3-phosphate => Phosphate + 1-Acyl-sn-glycero-3-phosphoglycerol  (cytosol) Closed in the default model.

20. acyl-CoA:1-acyl-sn-glycero-3-phosphoglycerol O-acyltransferase (AGPGAT), EC 2.3.1.-
   Average acyl-CoA + 1-Acyl-sn-glycero-3-phosphoglycerol <=> CoA + Phosphatidylglycerol, yeast-specific  (cytosol)

21. Phosphatidylglycerol cholinephosphohydrolase (PGH), EC 3.1.4.3
   H2O + Phosphatidylglycerol, yeast-specific => H+ + Glycerol 3-phosphate + 1,2-Diacylglycerol, yeast-specific  (cytosol)
   Genes: COBRAProtein510 [PAS_chr4_0700]

22. Diacylglycerol acyl-hydrolase (DAGL_PP), EC 3.1.1.3
   H2O + 1,2-Diacylglycerol, yeast-specific => H+ + Average fatty acid + Monoacylglycerol  (cytosol)
   Genes: COBRAProtein5 [PAS_chr2-1_0279] or COBRAProtein6 [PAS_chr2-1_0794]

23. Monoacylglycerol hydrolase (MAGL_PP)
   H2O + Monoacylglycerol => H+ + Glycerol + Average fatty acid  (cytosol)
   Genes: COBRAProtein5 [PAS_chr2-1_0279] or COBRAProtein6 [PAS_chr2-1_0794]

24. S-adenosyl-L-methionine:1,2-diacyl-sn-glycerol 3-amino-3-carboxypropyltransferase (DAHSS)
   S-Adenosyl-L-methionine + 1,2-Diacylglycerol, yeast-specific => H+ + 5-Methylthioadenosine + Diacylglycerylhomoserine  (cytosol)
   Genes: COBRAProtein563 [PAS_chr2-2_0286]

25. diacylglycerol cholinephosphotransferase, yeast-specific (DAGCPT_PP), EC 2.7.8.2
   1,2-Diacylglycerol, yeast-specific + CDP-choline => H+ + CMP + Phosphatidylcholine, yeast-specific  (cytosol)
   Genes: COBRAProtein740 [PAS_chr2-2_0357]

26. phospholipase A2 (pla2_2), EC 3.1.1.5
   H2O + Phosphatidylcholine, yeast-specific => H+ + Average fatty acid + 1-Acyl-sn-glycerol-3-phosphocholine, yeast-specific  (cytosol)
   Genes: COBRAProtein104 [PAS_chr4_0153] or COBRAProtein103 [PAS_chr2-1_0466]

27. lysophospholipase (LPASE), EC 3.1.1.5
   H2O + 1-Acyl-sn-glycerol-3-phosphocholine, yeast-specific => H+ + sn-glycero-3-Phosphocholine + Average fatty acid  (cytosol)
   Genes: COBRAProtein108 [PAS_chr1-1_0009] or COBRAProtein104 [PAS_chr4_0153]

28. Lyso-phosphatidylcholine acyltransferase acyltransferase, yeast-specific (LPCAT_PP), EC 2.3.1.23
   Average acyl-CoA + 1-Acyl-sn-glycerol-3-phosphocholine, yeast-specific => CoA + Phosphatidylcholine, yeast-specific  (cytosol)
   Genes: COBRAProtein539 [PAS_chr3_0271]

29. pyruvate carboxylase (PCH), EC 3.1.4.3
   H2O + Phosphatidylcholine, yeast-specific => H+ + Choline phosphate + 1,2-Diacylglycerol, yeast-specific  (cytosol)
   Genes: COBRAProtein510 [PAS_chr4_0700]

30. Ethanolaminephosphotransferase, yeast-specific (ETHAPT_PP), EC 2.7.8.1
   1,2-Diacylglycerol, yeast-specific + CDP-ethanolamine => H+ + CMP + phosphatidylethanolamine, yeast-specific  (cytosol)
   Genes: COBRAProtein740 [PAS_chr2-2_0357]

31. Phosphlipase A (phosphatidylethanolamine) (plipa2), EC 3.1.1.4
   H2O + phosphatidylethanolamine, yeast-specific => H+ + Average fatty acid + 1-Acyl-sn-glycero-3-phosphoethanolamine  (cytosol)
   Genes: COBRAProtein104 [PAS_chr4_0153]

32. Lysophospholipase L (acyl-glycerophosphoethanolamine) (lplipa2), EC 3.1.1.5
   H2O + 1-Acyl-sn-glycero-3-phosphoethanolamine => H+ + Average fatty acid + sn-glycero-3-Phosphoethanolamine  (cytosol)
   Genes: COBRAProtein104 [PAS_chr4_0153] or COBRAProtein108 [PAS_chr1-1_0009]

33. Glycerophosphodiester phosphodiesterase (Glycerophosphoethanolamine) (GPDDA2), EC 3.1.4.46
   H2O + sn-glycero-3-Phosphoethanolamine => H+ + Glycerol 3-phosphate + Ethanolamine  (cytosol)
   Genes: COBRAProtein403 [PAS_chr3_0305]

34. Ethanolamine kinase (ETHAK), EC 2.7.1.82
   ATP + Ethanolamine => H+ + ADP + Ethanolamine phosphate  (cytosol)
   Genes: COBRAProtein720 [PAS_chr1-4_0390]

35. phosphoethanolamine cytidyltransferase (PETHCT), EC 2.7.7.14
   H+ + CTP + Ethanolamine phosphate => Diphosphate + CDP-ethanolamine  (cytosol)
   Genes: COBRAProtein869 [PAS_chr4_0408]

36. glycerol 3-phosphate acyltransferase (glycerol 3-phosphate), yeast-specific (GAT1_PP), EC 2.3.1.15
   Glycerol 3-phosphate + Average acyl-CoA => CoA + 1-Acyl-sn-glycerol 3-phosphate  (cytosol)
   Genes: COBRAProtein781 [PAS_chr1-3_0081] or COBRAProtein782 [PAS_chr3_0073]

37. 1-Acyl-glycerol-3-phosphate acyltransferase, yeast-specific (AGAT_PP), EC 2.3.1.51
   Average acyl-CoA + 1-Acyl-sn-glycerol 3-phosphate => CoA + Phosphatidate, yeast-specific  (cytosol)
   Genes: COBRAProtein659 [PAS_chr1-3_0156] or COBRAProtein539 [PAS_chr3_0271]

38. phosphatidate kinase, yeast-specific (PAK_PP)
   ATP + Phosphatidate, yeast-specific => ADP + diacylglycerol pyrophosphate, yeast-specific  (cytosol)

39. lipid phosphate phosphatase, yeast-specific (LPP_PP)
   H2O + diacylglycerol pyrophosphate, yeast-specific => H+ + Phosphate + Phosphatidate, yeast-specific  (cytosol)
   Genes: COBRAProtein74 [PAS_chr1-1_0498] or COBRAProtein75 [PAS_chr3_0198]

40. diacylglycerol pyrophosphate phosphatase, yeast-specific (DAGPYP_PP), EC 3.1.3.4
   H2O + Phosphatidate, yeast-specific => Phosphate + 1,2-Diacylglycerol, yeast-specific  (cytosol)
   Genes: COBRAProtein74 [PAS_chr1-1_0498] or COBRAProtein75 [PAS_chr3_0198] or COBRAProtein741 [PAS_chr3_0512]

41. CDP-Diacylglycerol synthetase, yeast-specific (DASYN_PP), EC 2.7.7.41
   H+ + CTP + Phosphatidate, yeast-specific => Diphosphate + CDP-diacylglycerol  (cytosol)
   Genes: COBRAProtein278 [PAS_chr2-2_0044]

42. phosphatidylinositol synthase, yeast-specific (PINOS_PP), EC 2.7.8.11
   myo-Inositol + CDP-diacylglycerol => H+ + CMP + phosphatidyl-1D-myo-inositol, yeast-specific  (cytosol)
   Genes: COBRAProtein889 [PAS_chr2-1_0695]

43. 1-phosphatidylinositol 3-kinase, yeast-specific (PIN3K_PP), EC 2.7.1.137
   ATP + phosphatidyl-1D-myo-inositol, yeast-specific => H+ + ADP + 1-Phosphatidyl-1D-myo-inositol 3-phosphate  (cytosol)
   Genes: COBRAProtein887 [PAS_chr2-1_0557] or COBRAProtein888 [PAS_chr4_0478]

44. phosphatidylinositol-3-phosphate 5-kinase, yeast-specfic (PI3P5K_PP)
   ATP + 1-Phosphatidyl-1D-myo-inositol 3-phosphate => H+ + ADP + 1-Phosphatidyl-1D-myo-inositol 3,5-bisphosphate  (cytosol)
   Genes: COBRAProtein283 [PAS_chr2-2_0402]

45. phosphatidylinositol 4-kinase, yeast-specific (PIN4K_PP), EC 2.7.1.67
   ATP + phosphatidyl-1D-myo-inositol, yeast-specific => H+ + ADP + 1-Phosphatidyl-1D-myo-inositol 4-phosphate  (cytosol)
   Genes: COBRAProtein296 [PAS_chr1-4_0380] or COBRAProtein1002 [PAS_chr1-3_0100]

46. phosphatidylinositol-4-phosphate 5-kinase, yeast-specfic (PI4P5K_PP), EC 2.7.1.68
   ATP + 1-Phosphatidyl-1D-myo-inositol 4-phosphate => H+ + ADP + 1-Phosphatidyl-D-myo-inositol 4,5-bisphosphate, yeast-specific  (cytosol)
   Genes: COBRAProtein1003 [PAS_chr1-1_0457]

47. 1-phosphatidylinositol-4,5-bisphosphate phosphodiesterase, yeast-specific (PI45BPP_PP), EC 3.1.4.11
   H2O + 1-Phosphatidyl-D-myo-inositol 4,5-bisphosphate, yeast-specific => H+ + 1,2-Diacylglycerol, yeast-specific + 1D-myo-Inositol 1,4,5-trisphosphate  (cytosol)
   Genes: COBRAProtein510 [PAS_chr4_0700]

48. 1-phosphatidylinositol-4,5-bisphosphate 5-phosphatase, yeast-specific (PI45BP5P), EC 3.1.3.36
   H2O + 1-Phosphatidyl-D-myo-inositol 4,5-bisphosphate, yeast-specific => Phosphate + 1-Phosphatidyl-1D-myo-inositol 4-phosphate  (cytosol)
   Genes: COBRAProtein886 [PAS_chr1-3_0235] or COBRAProtein428 [PAS_chr2-1_0424] or COBRAProtein78 [PAS_chr2-1_0178]

49. phosphatidylserine synthase, yeast-specific (PSERS_PP), EC 2.7.8.8
   L-Serine + CDP-diacylglycerol => H+ + CMP + phosphatidylserine, yeast-specific  (cytosol)
   Genes: COBRAProtein279 [PAS_chr1-1_0420]

50. Acyl-CoA:1-acyl-sn-glycero-3-phosphoethanolamine O-acyltransferase (LPEAT_PP), EC 2.3.1.23
   Average acyl-CoA + 1-Acyl-sn-glycero-3-phosphoethanolamine => CoA + phosphatidylethanolamine, yeast-specific  (cytosol)
   Genes: COBRAProtein539 [PAS_chr3_0271]

51. Phosphatidylethanolamine phosphatidohydrolase (PETH), EC 3.1.4.3
   H2O + phosphatidylethanolamine, yeast-specific => H+ + Phosphatidate, yeast-specific + Ethanolamine  (cytosol)
   Genes: COBRAProtein511 [PAS_chr3_0646]

52. Phosphatidylethanolamine ethanolaminephosphohydrolase (PEH), EC 3.1.4.3
   H2O + phosphatidylethanolamine, yeast-specific => H+ + Ethanolamine phosphate + 1,2-Diacylglycerol, yeast-specific  (cytosol)
   Genes: COBRAProtein510 [PAS_chr4_0700]

53. phosphatidylethanolamine N-methyltransferase, yeast-specific (PETOHM_PP), EC 2.1.1.17
   S-Adenosyl-L-methionine + phosphatidylethanolamine, yeast-specific => H+ + S-Adenosyl-L-homocysteine + Phosphatidyl-N-methylethanolamine, yeast-specific  (cytosol)
   Genes: COBRAProtein870 [PAS_chr1-4_0093]

54. methylene-fatty-acyl-phospholipid synthase, yeast-specific (MFAPS_PP), EC 2.1.1.71
   S-Adenosyl-L-methionine + Phosphatidyl-N-methylethanolamine, yeast-specific => H+ + S-Adenosyl-L-homocysteine + Phosphatidyl-N-dimethylethanolamine  (cytosol)
   Genes: COBRAProtein994 [PAS_chr3_0859] or COBRAProtein870 [PAS_chr1-4_0093]

55. Phosphatidyl-N-methylethanolamine N-methyltransferase, yeast-specific (PMETM_PP), EC 2.1.1.71
   S-Adenosyl-L-methionine + Phosphatidyl-N-dimethylethanolamine => H+ + S-Adenosyl-L-homocysteine + Phosphatidylcholine, yeast-specific  (cytosol)
   Genes: COBRAProtein994 [PAS_chr3_0859] or COBRAProtein870 [PAS_chr1-4_0093]

56. phospholipase D, yeast-specific (PLD_PP), EC 3.1.4.4
   H2O + Phosphatidylcholine, yeast-specific => H+ + Choline + Phosphatidate, yeast-specific  (cytosol)
   Genes: COBRAProtein511 [PAS_chr3_0646]

57. Choline kinase (CHOLK), EC 2.7.1.32
   ATP + Choline => H+ + ADP + Choline phosphate  (cytosol)
   Genes: COBRAProtein720 [PAS_chr1-4_0390]

58. choline phosphate cytididyltransferase (CHLPCTD), EC 2.7.7.15
   H+ + CTP + Choline phosphate => Diphosphate + CDP-choline  (cytosol)
   Genes: COBRAProtein719 [PAS_chr2-2_0401]

59. myo-inositol 1-phosphatase (MI1PP), EC 3.1.3.25
   H2O + 1D-myo-Inositol 1-phosphate => Phosphate + myo-Inositol  (cytosol)
   Genes: COBRAProtein429 [PAS_chr4_0730]

60. phosphatidylserine decarboxylase, yeast-specific, Golgi (PSERDg_PP), EC 4.1.1.65
   H+ + phosphatidylserine, yeast-specific => CO2 + phosphatidylethanolamine, yeast-specific  (Golgi Apparatus)
   Genes: COBRAProtein625 [PAS_chr3_1127]

Genes: COBRAProtein5, COBRAProtein6, COBRAProtein104, COBRAProtein103, COBRAProtein108, COBRAProtein228, COBRAProtein278, COBRAProtein279, COBRAProtein283, COBRAProtein74, COBRAProtein75, COBRAProtein341, COBRAProtein342, COBRAProtein403, COBRAProtein510, COBRAProtein511, COBRAProtein539, COBRAProtein560, COBRAProtein562, COBRAProtein561, COBRAProtein563, COBRAProtein625, COBRAProtein626, COBRAProtein659, COBRAProtein719, COBRAProtein720, COBRAProtein729, COBRAProtein740, COBRAProtein741, COBRAProtein742, COBRAProtein781, COBRAProtein782, COBRAProtein429, COBRAProtein869, COBRAProtein870, COBRAProtein886, COBRAProtein428, COBRAProtein78, COBRAProtein887, COBRAProtein888, COBRAProtein889, COBRAProtein994, COBRAProtein997, COBRAProtein1000, COBRAProtein296, COBRAProtein1002, COBRAProtein1003